A KEGG ortholog group

Diseases
* Congenital stationary night blindness (H00787)

Functional classification
* KEGG Orthology (KO) > Brite Hierarchies > Protein families: signaling and cellular processes > Domain-containing proteins not elsewhere classified
* Domain-containing proteins not elsewhere classified > Fibronectin (FN) domain-containing proteins > Fibronectin type III domain-containing proteins

This ortholog is leucine-rich repeat, immunoglobulin-like domain and transmembrane domain-containing protein.
KEGG ortholog K24491
Symbol: LRIT

Genes in model organisms
* Homo sapiens (human): LRIT1, LRIT2, LRIT3
* Mus musculus (house mouse): Lrit1, Lrit2, Lrit3
* Rattus norvegicus (rat): Lrit1, Lrit2, Lrit3
* Danio rerio (zebrafish): lrit1b, lrit2, lrit1a, lrit3a

References
* Gomi F et al. Molecular cloning of a novel membrane glycoprotein, pal, specifically expressed in photoreceptor cells of the retina and containing leucine-rich repeat. J Neurosci 20:3206-13 (2000) doi:10.1523/JNEUROSCI.20-09-03206.2000
